Relations of Homo sapiens NGDN in Comparative Toxicogenomics Database, through Pathway Commons
Pathway Commons computed the links between genes from records about chemicals. Many just mean that two genes share a chemical or a treatment in the cited papers.

NGDN has its expression controlled by FGF2 [PMID 37664457].
NGDN has its state changed by AQP7 [PMID 11972053, 32406909]; AQP9 [PMID 11972053, 19341753, 32406909]; AS3MT [PMID 28537708, 32406909]; CTSL [PMID 23968587, 32406909]; GSTO1 [PMID 16930657, 32406909]; PNP [PMID 12928150, 19248796, 32406909]; SLCO1B1 [PMID 16479312, 32406909].
NGDN is affected by Arsenic [PMID 25304211]; Copper [PMID 24690739]; Delta(9)-tetrahydrocannabinol [PMID 29691375, 30283037]; FR900359 [PMID 37730182]; N(alpha)-methyl-L-tryptophan [PMID 31054353]; aflatoxin B1 [PMID 27153756]; arsenite(3-) [PMID 32406909]; benzo[a]pyrene [PMID 27901495]; bisphenol A [PMID 29275510, 32145629]; caffeine [PMID 35688186]; copper(II) sulfate [PMID 19549813]; coumarin [PMID 35688186]; cylindrospermopsin [PMID 24921660]; dicrotophos [PMID 28302478]; disulfiram [PMID 24690739]; formaldehyde [PMID 20655997]; ribonucleotide; sunitinib [PMID 31533062]; valproic acid [PMID 25979313].
NGDN is in a complex with G3BP1.